Relations of Homo sapiens SNAP29 in PANTHER, through Pathway Commons
The pairs below are inferred automatically from reactions and complexes. Any citations are for those, not for the pair itself.

SNAP29 catalyses a step that follows the step catalysed by SLC18A1; SLC18A2.
SNAP29 catalyses a step that precedes the step catalysed by ACHE; BCHE; SLC6A4.